coenzyme F420H2 oxidase
Rhea reaction RHEA:39711

Enzyme classification: EC 1.5.3.22, coenzyme F420H2 oxidase
Equation: 2 reduced coenzyme F420-(gamma-L-Glu)(n) + O2 = 2 oxidized coenzyme F420-(gamma-L-Glu)(n) + 2 H2O + 2 H(+)
Left side:
- 2 x reduced coenzyme F420-(gamma-L-Glu)(n): POLYMER:14378; formula C19H22N3O12P(C5H6NO3)n, charge (-2)(-1)n; polymer of CHEBI:139511
- O2 [dioxygen]: CHEBI:15379; formula O2, charge 0; SMILES O=O
Right side:
- 2 x oxidized coenzyme F420-(gamma-L-Glu)(n): POLYMER:12939; formula C19H19N3O12P(C5H6NO3)n, charge (-3)(-1)n; polymer of CHEBI:133980
- 2 x H2O [water]: CHEBI:15377; formula H2O, charge 0; SMILES O
- 2 x H(+) [hydron]: CHEBI:15378; formula H, charge 1; SMILES [H+]
Status: approved, chemically balanced.
Gene Ontology function: GO:0052765 coenzyme F420H2 oxidase activity
Cross-references: KEGG R10602; MetaCyc RXN-14991

Enzymes curated in Swiss-Prot (4 proteins, 4 organisms):
- Methanobrevibacter arboriphilus: fprA, Coenzyme F420H(2) oxidase (B1A7S3; experimental; PMID:15340796)
- Methanothermobacter marburgensis (strain ATCC BAA-927 / DSM 2133 / JCM 14651 / NBRC 100331 / OCM 82 / Marburg) (Methanobacterium thermoautotrophicum): fprA, Coenzyme F420H(2) oxidase (Q50497; experimental; PMID:15340796, PMID:16218963)
- Methanocaldococcus jannaschii (strain ATCC 43067 / DSM 2661 / JAL-1 / JCM 10045 / NBRC 100440) (Methanococcus jannaschii): fprA, Coenzyme F420H(2) oxidase (Q58158; by similarity)
- Methanothermobacter thermautotrophicus (strain ATCC 29096 / DSM 1053 / JCM 10044 / NBRC 100330 / Delta H) (Methanobacterium thermoautotrophicum): fpaA, Coenzyme F420H(2) oxidase (O27404; by similarity)

Literature: PMID:15340796, PMID:16218963, PMID:17480207
